xylan degradation locus of Klebsiella oxytoca (PUL0520)

Experimentally studied polysaccharide utilization locus (dbCAN-PUL).
Substrate: xylan
Direction: degradation
Organism: Klebsiella oxytoca
Genome: AY297960.1, 551-3742
Loci: xynT-xynB
Evidence: clone and expression, enzyme activity assay
PMID: 14532050
CAZyme families: GH43_11|CBM91
Paper: Cloning, characterization, and functional expression of the Klebsiella oxytoca xylodextrin utilization operon (xynTB) in Escherichia coli. 14532050, Appl Environ Microbiol. 2003 Oct;69(10):5957-67. doi: 10.1128/AEM.69.10.5957-5967.2003.

Escherichia coli is being developed as a biocatalyst for bulk chemical production from inexpensive carbohydrates derived from lignocellulose. Potential substrates include the soluble xylodextrins (xyloside, xylooligosaccharide) and xylobiose that are produced by treatments designed to expose cellulose for subsequent enzymatic hydrolysis. Adjacent genes encoding xylobiose uptake and hydrolysis were cloned from Klebsiella oxytoca M5A1 and are functionally expressed in ethanologenic E. coli. The xylosidase encoded by xynB contains the COG3507 domain characteristic of glycosyl hydrolase family 43. The xynT gene encodes a membrane protein containing the MelB domain (COG2211) found in Na(+)/melibiose symporters and related proteins. These two genes form a bicistronic operon that appears to be regulated by xylose (XylR) and by catabolite repression in both K. oxytoca and recombinant E. coli. Homologs of this operon were found in Klebsiella pneumoniae, Lactobacillus lactis, E. coli, Clostridium acetobutylicum, and Bacillus subtilis based on sequence comparisons. Based on similarities in protein sequence, the xynTB genes in K. oxytoca appear to have originated from a gram-positive ancestor related to L. lactis. Functional expression of xynB allowed ethanologenic E. coli to metabolize xylodextrins (xylosides) containing up to six xylose residues without the addition of enzyme supplements. 4-O-methylglucuronic acid substitutions at the nonreducing termini of soluble xylodextrins blocked further degradation by the XynB xylosidase. The rate of xylodextrin utilization by recombinant E. coli was increased when a full-length xynT gene was included with xynB, consistent with xynT functioning as a symport. Hydrolysis rates were inversely related to xylodextrin chain length, with xylobiose as the preferred substrate. Xylodextrins were utilized more rapidly by recombinant E. coli than K. oxytoca M5A1 (the source of xynT and xynB). XynB exhibited weak arabinosidase activity, 3% that of xylosidase.

Genes in order:

xynT, 127-1581 (+): transporter, TC 2.A.2.3.2
xynB, 1639-3318 (+): CAZyme, GH43_11 + CBM91